Organism: Homo sapiens
Source: CORUM
Cell line: in vitro
Purification: gst pull down; fluorescence microscopy
Reference: PMID 15199063

Subunits (2):
- ESR2 (estrogen receptor 2): Estrogen receptor beta
- TXNRD1 (thioredoxin reductase 1): Thioredoxin reductase 1, cytoplasmic

Complex: ESR2-TXNRD1 complex
Interaction between estrogen receptor beta (ESR2) and thioredoxin reductase 1 (TXNRD1) was found to be estrogen-dependent.
Synonyms: ESR2-TXNRD1(isoform 4) complex
Functions: nucleus; response to estradiol; cellular response to hormone stimulus; positive regulation of DNA-templated transcription
Drugs: Using luciferase reporter gene experiments in HEK293 cells, it was shown that estradiol (E2) increases the activity of the ESR2-TXNRD1 complex (PMID: 15199063). As of note, fulvestrant (ICI 182,780) inhibits formation of the ESR2-TXNRD1 complex.
